Other;SLC;SLC9
Organism: Homo sapiens
Source: Surfaceome, subclasses

Members (5):
SLC9A1, SLC9A2, SLC9A3, SLC9A6, SLC9A7